RPSA (ribosomal protein SA)
Signalling relations curated in SPIKE. Organism: Homo sapiens.

- Member of: 40S ribosomal complex (complex); Ribosomal proteins (family)
- Downstream: RPSA regulates (effect not stated) PRNP. Extracted automatically from Kegg XML filespath:hsa05060
- Interacts with: CBX5 (IP) [PMID 16189514]; HSP90AB1 (IP) [PMID 16263121]; VCL (IP) [PMID 16189514]; ACTB (Y2H) [PMID 17145710]; C1QBP (IP) [PMID 16713569]; RPS21 (IP) [PMID 16169070]